MNXR204592: reaction in the MetaNetX namespace

Reaction: Digalactosylceramidesulfate (MNXM1563955) [side 1] = Digalactosylceramidesulfate (MNXM1563955) [side 2]
Mass and charge balanced. Transport between compartments.
Compounds:
- Digalactosylceramidesulfate (MNXM1563955; vmhM:digalsgalside_hs), C31H55NO16S*, charge -1, SMILES [*]C(=O)N[C@@H](CO[C@@H]1O[C@H](CO)[C@H](O[C@H]2O[C@H](CO)[C@H](O)[C@H](OS(=O)(=O)[O-])[C@H]2O)[C@H](O)[C@H]1O)[C@H](O)/C=C/CCCCCCCCCCCCC

The same reaction in each source database:
- VMH DIGALSGALSIDESECt: Digalactosylceramidesulfate [cytosol] => Digalactosylceramidesulfate [extracellular]
- VMH DIGALSGALSIDEt1e: Digalactosylceramidesulfate [extracellular] => Digalactosylceramidesulfate [cytosol]
- VMH DIGALSGALSIDEtg: Digalactosylceramidesulfate [cytosol] => Digalactosylceramidesulfate [Golgi]
